A pathway in Homo sapiens.

Steps of the pathway (the order is not curated; it follows the arrows of the diagram):
1. Aging stimulates Reactive oxygen species
2. Reactive oxygen species stimulates JNK (MAPK10)
3. JNK (MAPK10) inhibits STAR
4. JNK (MAPK10) stimulates The number of follicles and Corpora lutea declines
5. JNK (MAPK10) stimulates BAX
6. STAR binds CYP11A1
7. CYP11A1 binds HSD3B2
8. HSD3B2 stimulates Progesterone
9. HSD3B2 stimulates Estradiol-17beta
10. Progesterone inhibits Ovarian functional degeneration
11. Ovarian functional degeneration stimulates Apoptosis
12. Ovarian functional degeneration stimulates Ovarian failure
13. Apoptosis stimulates Ovarian failure
14. Estradiol-17beta inhibits Ovarian functional degeneration
15. The number of follicles and Corpora lutea declines stimulates Size of ovaries decline
16. Size of ovaries decline stimulates Ovarian structural degeneration
17. Ovarian structural degeneration stimulates Apoptosis
18. Ovarian structural degeneration stimulates Ovarian failure
19. BAX stimulates Cytochrome C
20. Cytochrome C stimulates CASP3
21. CASP3 stimulates PARP2
22. PARP2 stimulates Apoptosis
23. Peroxiredoxin-2 (PRDX2) inhibits Reactive oxygen species
24. Peroxiredoxin-2 (PRDX2) inhibits JNK (MAPK10)

Gene products (8): CYP11A1, HSD3B2, MAPK10, CASP3, STAR, PRDX2, BAX, PARP2

Small molecules: Cytochrome C (CHEBI:18070), Reactive oxygen species (CHEBI:26523), Estradiol-17beta (CHEBI:16469), Progesterone (DrugBank DB00396)

This is the pathway: Peroxiredoxin 2 induced ovarian failure
Organism: Homo sapiens. WikiPathways WP4873.
This pathway was inferred from Mus musculus pathway [WP4835_109250.gpml] with a 62.0% conversion rate.
Classified as: infertility; c-Jun N-terminal kinases MAPK signaling pathway; ovarian dysfunction

This pathway summarizes the influence of reactive oxygen species on ovarian aging, ovarian failure and therefore female infertility.

Notes on components:
- CYP11A1: Mitochondrial
- STAR: Mitichondrial
References:
- Park SJ et al. (2018) Peroxiredoxin 2 deficiency accelerates age-related ovarian failure through the reactive oxygen species-mediated JNK pathway in mice. Free Radic Biol Med. PMID 29778464